MNXR144579: R03078

Reaction: UDP = UDP-beta-L-arabinopyranose
Not balanced or not checked.
Compounds:
- UDP (MNXM1102128; chebi:58223), C9H11N2O12P2, charge -3, SMILES O=C1C=CN([C@@H]2O[C@H](COP(=O)([O-])OP(=O)([O-])[O-])[C@@H](O)[C@H]2O)C(=O)N1
- UDP-beta-L-arabinopyranose (MNXM1108369; chebi:61457), C14H20N2O16P2, charge -2, SMILES O=C1C=CN([C@@H]2O[C@H](COP(=O)([O-])OP(=O)([O-])O[C@H]3OC[C@H](O)[C@H](O)[C@H]3O)[C@@H](O)[C@H]2O)C(=O)N1

The same reaction in each source database:
- ModelSEED rxn06307 (R03078): UDP-L-arabinose = UDP
